Pathway: thiamine diphosphate biosynthesis
Organism: Desulfovibrio desulfuricans (strain ATCC 27774 / DSM 6949 / MB)

Class: Cofactor biosynthesis

Sub-pathway: 4-methyl-5-(2-phosphoethyl)-thiazole from 5-(2-hydroxyethyl)-4-methylthiazole
Step 1 of 1: Hydroxyethylthiazole kinase, gene thiM (Ddes_0467), UniProt B8J4C1, EC 2.7.1.50
  5-(2-hydroxyethyl)-4-methylthiazole + ATP = 4-methyl-5-(2-phosphooxyethyl)-thiazole + ADP + H(+) [RHEA:24212]
  Cofactors: Mg(2+)
  Evidence for the pathway: by sequence model
